Curated chemical-gene interactions, Comparative Toxicogenomics Database (part 20 of 20)
Organism: Mus musculus

- [bisphenol A co-treated with the compound co-treated with Dibutyl Phthalate co-treated with butylbenzyl phthalate co-treated with diethyl phthalate co-treated with di-n-octyl phthalate co-treated with diisodecyl phthalate co-treated with diisononyl phthalate] results in decreased triglyceride homeostasis, in Liver (PMID 35739755)
- the compound affects triglyceride metabolic process, in Serum (PMID 23277027, 28105114, 32325186)
- the compound affects triglyceride metabolic process, in Liver (PMID 22792086)
- the compound affects triglyceride metabolic process, in 3T3-L1 Cells, Adipocytes (PMID 26630026)
- [the compound affects triglyceride metabolic process] which results in decreased abundance of Triglycerides, in Serum (PMID 32325186)
- [the compound affects triglyceride metabolic process] which results in decreased abundance of Triglycerides, in 3T3-L1 Cells, Adipocytes (PMID 26630026)
- [the compound affects triglyceride metabolic process] which results in decreased abundance of Triglycerides, in Liver (PMID 22792086)
- [the compound affects triglyceride metabolic process] which results in increased abundance of Triglycerides, in Serum (PMID 23277027, 28105114, 33484791)
- the compound promotes the reaction [[[Streptozocin co-treated with Dietary Fats] affects triglyceride metabolic process] which results in increased abundance of Triglycerides], in Serum (PMID 33484791)
- the compound affects tyrosine biosynthetic process, in Liver (PMID 31706747)
- the compound affects urea metabolic process, in Serum (PMID 32500380)
- [the compound affects urea metabolic process] which results in increased abundance of Urea, in Serum (PMID 32500380)
- the compound results in decreased vacuole organization, in Spermatogonia, Cytoplasm (PMID 36087924)
- Lycopene inhibits the reaction [the compound results in decreased vacuole organization], in Spermatogonia, Cytoplasm (PMID 36087924)
- the compound affects valine biosynthetic process, in Heart (PMID 30284816)
- [the compound co-treated with Verapamil] results in decreased ventricular cardiac muscle tissue development, in Embryo, Mammalian, Heart, Myocardium (PMID 31086358)
- the compound results in decreased visual learning (PMID 29688563)
- the compound affects vocalization behavior (PMID 28934723)

Compound: Diethylhexyl Phthalate (MeSH D004051)
